3 reactions in ModelSEED biochemistry, ordered through shared intermediates.

1. 2 S-Adenosyl-L-methionine + Heme + 5 H+ + 2 Reduced-flavodoxins <=> S-Adenosyl-homocysteine + L-Methionine + 5'-Deoxyadenosine + Fe+2 + 2 Oxidized-flavodoxins + (4Z,10Z,14E)-8,12-bis(2-carboxyethyl)-3,7,13,18-tetramethyl-1,2,17-trivinyl-23,24-dihydrobilin
  unnamed reaction, rxn41383; EC 2.1.1.342
2. NADP + delta-anaerubin <=> NADPH + H+ + (4Z,10Z,14E)-8,12-bis(2-carboxyethyl)-3,7,13,18-tetramethyl-1,2,17-trivinyl-23,24-dihydrobilin
  unnamed reaction, rxn44118; EC 1.3.1.M12
3. NADP + beta-anaerubin <=> NADPH + H+ + (4Z,10Z,14E)-8,12-bis(2-carboxyethyl)-3,7,13,18-tetramethyl-1,2,17-trivinyl-23,24-dihydrobilin
  unnamed reaction, rxn48412

These steps belong to the MetaCyc pathway heme degradation V.
Classes: Heme Degradation; Tetrapyrrole Degradation; Cofactor, Prosthetic Group, Electron Carrier Degradation; Degradation/Utilization/Assimilation